4-methylthio-2-oxobutanoate (Homo sapiens): relations recorded in HumanCyc
The pairs below are inferred automatically from reactions and complexes. Any citations are for those, not for the pair itself.

4-methylthio-2-oxobutanoate is used to produce (2R)-2-hydroxy-4-(methylsulfanyl)butanoate; ethene; methanethiol.
4-methylthio-2-oxobutanoate reacts with hydroxyl.